Transport reactions in Acinetobacter baumannii AB5075 (part 2 of 5)
Subsystem of Curated model of A. baumannii AB5075 (BioModels MODEL2406250009), a genome-scale metabolic model of Acinetobacter baumannii AB5075. It holds 656 reactions and 273 genes.
The model assigns no subsystems; reactions are grouped by the KEGG pathway of their KEGG reaction, so a group may be only a fragment of its pathway.

128. Cellobiose transport via PEPPyr PTS
   Phosphoenolpyruvate [cytosol] + Cellobiose [extracellular space] -> Pyruvate [cytosol] + 6pgg c [cytosol]
   Genes: ABUW_3293 and ABUW_3468

129. L-Cysteinylglycine (Cys-Gly) transport via ABC system (periplasm)
   ATP [cytosol] + H2O [cytosol] + Cys-Gly [periplasm] -> ADP [cytosol] + Cys-Gly [cytosol] + H+ [cytosol] + Phosphate [cytosol]
   Genes: ABUW_2226

130. Choline transport via proton symport
   Choline [extracellular space] + H+ [extracellular space] <-> Choline [cytosol] + H+ [cytosol]
   Genes: ABUW_2968 or ABUW_3076

131. Choline transport via diffusion (extracellular to periplasm)
   Choline [extracellular space] <-> Choline [periplasm]

132. Choline transport via proton symport (periplasm)
   Choline [periplasm] + H+ [periplasm] -> Choline [cytosol] + H+ [cytosol]
   Genes: ABUW_2969 or ABUW_2968 or ABUW_3076

133. CHOLS LPAREN ex RPAREN
   Choline sulfate [extracellular space] <-> Choline sulfate [periplasm]
   Genes: ABUW_3305

134. Choline sulfate ABC transporter
   ATP [cytosol] + H2O [cytosol] + Choline sulfate [periplasm] -> ADP [cytosol] + H+ [cytosol] + Phosphate [cytosol] + Choline sulfate [cytosol]

135. Citrate transport via diffusion (extracellular to periplasm)
   Citrate [extracellular space] <-> Citrate [periplasm]
   Genes: ABUW_2782

136. CITt kt
   Citrate [periplasm] + H+ [periplasm] -> Citrate [cytosol] + H+ [cytosol]
   Genes: ABUW_2892 or ABUW_3207

137. Chloride (Cl-1) transport via diffusion (extracellular to periplasm)
   Chloride [extracellular space] <-> Chloride [periplasm]
   Genes: ABUW_0992 or ABUW_3045

138. Chloride transport out via proton antiport (2:1) (periplasm)
   H+ [cytosol] + 2 Chloride [periplasm] -> 2 Chloride [cytosol] + H+ [periplasm]

139. CMP transport via diffusion (extracellular to periplasm)
   CMP [extracellular space] <-> CMP [periplasm]

140. CO2 transporter via diffusion
   CO2 [extracellular space] <-> CO2 [cytosol]
   Genes: none (spontaneous)

141. CO2 transport via diffusion (extracellular to periplasm)
   CO2 [extracellular space] <-> CO2 [periplasm]
   Genes: ABUW_0992 or ABUW_3045

142. CO2 transporter via diffusion (periplasm)
   CO2 [periplasm] <-> CO2 [cytosol]
   Genes: none (spontaneous)

143. Cobalt transport via ABC system
   ATP [cytosol] + H2O [cytosol] + Co2+ [extracellular space] -> ADP [cytosol] + Co2+ [cytosol] + H+ [cytosol] + Phosphate [cytosol]
   Genes: ABUW_1660

144. Cobalt (Co+2) transport out via proton antiport (periplasm)
   Co2+ [cytosol] + H+ [periplasm] -> H+ [cytosol] + Co2+ [periplasm]
   Genes: ABUW_0269 or ABUW_3900

145. Cobalt (Co+2) transport via diffusion (extracellular to periplasm)
   Co2+ [extracellular space] <-> Co2+ [periplasm]
   Genes: ABUW_0992 or ABUW_3045

146. Cobalt transport in via permease (no H+)
   Co2+ [periplasm] -> Co2+ [cytosol]
   Genes: ABUW_0388

147. Cobalt transport out via proton antiporter (periplasm)
   Co2+ [cytosol] + H+ [periplasm] + Potassium [periplasm] -> H+ [cytosol] + Potassium [cytosol] + Co2+ [periplasm]
   Genes: (ABUW_0267 and ABUW_0268) or ABUW_0269 or (ABUW_0268 and ABUW_0267 and ABUW_0269)

148. Potassium transport out via proton antiport (periplasm)
   Potassium [cytosol] + H+ [periplasm] -> H+ [cytosol] + Potassium [periplasm]
   Genes: ABUW_3432 or ABUW_0337 or ABUW_3512

149. Cadmium (Cd+2) transport out via proton antiport (periplasm)
   Cadmium [cytosol] + H+ [periplasm] + Potassium [periplasm] -> H+ [cytosol] + Potassium [cytosol] + Cadmium [periplasm]
   Genes: (ABUW_0267 and ABUW_0268) or ABUW_0269 or (ABUW_0268 and ABUW_0267 and ABUW_0269)

150. Cadmium (Cd+2) transport via diffusion (extracellular to periplasm)
   Cadmium [extracellular space] <-> Cadmium [periplasm]
   Genes: ABUW_0992 or ABUW_3045

151. Cadmium (+2) transport in via permease (no H+)
   Cadmium [periplasm] -> Cadmium [cytosol]

152. Cadmium (Cd+2) transport out via proton antiport (periplasm)
   Cadmium [cytosol] + H+ [periplasm] -> H+ [cytosol] + Cadmium [periplasm]
   Genes: ABUW_0269 or ABUW_3900

153. Cadminum transport out via antiport
   Cadmium [cytosol] + H+ [extracellular space] + Potassium [extracellular space] -> H+ [cytosol] + Potassium [cytosol] + Cadmium [extracellular space]
   Genes: ABUW_0269

154. Potassium transport out via proton antiport
   Potassium [cytosol] + H+ [extracellular space] -> H+ [cytosol] + Potassium [extracellular space]
   Genes: ABUW_3535 or ABUW_3534 or ABUW_3539

155. Potassium ABC transporter, EC 3.6.3.12, 3.6.3.10
   ATP [cytosol] + H2O [cytosol] + Potassium [extracellular space] -> ADP [cytosol] + H+ [cytosol] + Potassium [cytosol] + Phosphate [cytosol]
   Genes: (ABUW_1581 and ABUW_1582) or ABUW_1581 or ABUW_1582 or (ABUW_1582 and ABUW_1583)

156. Ammonium transport out via K+ antiport (periplasm)
   Potassium [cytosol] + Ammonium [periplasm] -> Ammonium [cytosol] + Potassium [periplasm]
   Genes: ABUW_0831

157. Iron(II) transport out via antiport (periplasm)
   Fe2+ [cytosol] + H+ [periplasm] + Potassium [periplasm] -> H+ [cytosol] + Potassium [cytosol] + Fe2+ [periplasm]
   Genes: (ABUW_0267 and ABUW_0268) or ABUW_0269 or (ABUW_0268 and ABUW_0267 and ABUW_0269)

158. Iron (II) transport via ABC system (periplasm)
   ATP [cytosol] + H2O [cytosol] + Fe2+ [periplasm] -> ADP [cytosol] + Fe2+ [cytosol] + H+ [cytosol] + Phosphate [cytosol]
   Genes: ABUW_3726

159. Iron (II) transport via ABC system (GTP) (periplasm)
   GTP [cytosol] + H2O [cytosol] + Fe2+ [periplasm] -> Fe2+ [cytosol] + GDP [cytosol] + H+ [cytosol] + Phosphate [cytosol]
   Genes: ABUW_1033

160. Iron (II) transport via diffusion (extracellular to periplasm)
   Fe2+ [extracellular space] <-> Fe2+ [periplasm]
   Genes: ABUW_0992 or ABUW_3045

161. H+/K+ gastric/non-gastric P-ATPase and ABC ATPase (periplasm), EC 3.6.3.12, 3.6.3.10
   ATP [cytosol] + H2O [cytosol] + Potassium [periplasm] -> ADP [cytosol] + Potassium [cytosol] + Phosphate [cytosol] + H+ [periplasm]
   Genes: ABUW_1582 and ABUW_1583

162. Potassium ABC transporter (periplasm), EC 3.6.3.12, 3.6.3.10
   ATP [cytosol] + H2O [cytosol] + Potassium [periplasm] -> ADP [cytosol] + H+ [cytosol] + Potassium [cytosol] + Phosphate [cytosol]
   Genes: (ABUW_1581 and ABUW_1582) or ABUW_1582 or (ABUW_1582 and ABUW_1583)

163. Potassium transport in via proton symport (periplasm)
   H+ [periplasm] + Potassium [periplasm] -> H+ [cytosol] + Potassium [cytosol]
   Genes: ABUW_0232

164. Potassium transport via diffusion (extracellular to periplasm)
   Potassium [extracellular space] <-> Potassium [periplasm]
   Genes: ABUW_0992 or ABUW_3045

165. Nickel transport out via antiport (periplasm)
   Nickel [cytosol] + H+ [periplasm] + Potassium [periplasm] -> H+ [cytosol] + Potassium [cytosol] + Nickel [periplasm]
   Genes: (ABUW_0267 and ABUW_0268) or ABUW_0269 or (ABUW_0268 and ABUW_0267 and ABUW_0269)

166. Nickel transport via diffusion (extracellular to periplasm)
   Nickel [extracellular space] <-> Nickel [periplasm]
   Genes: ABUW_0992 or ABUW_3045

167. Nickel (+2) transport in via permease (no H+)
   Nickel [periplasm] -> Nickel [cytosol]
   Genes: ABUW_0388

168. Nickle (Ni+2) transport out via proton antiport (periplasm)
   Nickel [cytosol] + H+ [periplasm] -> H+ [cytosol] + Nickel [periplasm]
   Genes: ABUW_0269 or ABUW_3900

169. Nickel transport via ABC system (uptake, periplasm), EC 3.6.3.24
   ATP [cytosol] + H2O [cytosol] + Nickel [periplasm] -> ADP [cytosol] + H+ [cytosol] + Nickel [cytosol] + Phosphate [cytosol]
   Genes: ABUW_1666

170. Zinc transport out via antiport (periplasm)
   Zinc [cytosol] + H+ [periplasm] + Potassium [periplasm] -> H+ [cytosol] + Potassium [cytosol] + Zinc [periplasm]
   Genes: (ABUW_0267 and ABUW_0268) or ABUW_0269 or (ABUW_0268 and ABUW_0267 and ABUW_0269)

171. Zinc (Zn+2) transport via diffusion (extracellular to periplasm)
   Zinc [extracellular space] <-> Zinc [periplasm]
   Genes: ABUW_0992 or ABUW_3045

172. Zinc (Zn+2) transport via ABC system (periplasm), EC 3.6.3.5
   ATP [cytosol] + H2O [cytosol] + Zinc [periplasm] -> ADP [cytosol] + H+ [cytosol] + Phosphate [cytosol] + Zinc [cytosol]
   Genes: (ABUW_3740 and ABUW_3742) or ABUW_3742 or (ABUW_3742 and ABUW_3740 and ABUW_3743)

173. Zinc (Zn+2) transport out via proton antiport (periplasm)
   Zinc [cytosol] + H+ [periplasm] -> H+ [cytosol] + Zinc [periplasm]
   Genes: ABUW_0269 or ABUW_3900

174. Zinc transport out via antiport
   Zinc [cytosol] + H+ [extracellular space] + Potassium [extracellular space] -> H+ [cytosol] + Potassium [cytosol] + Zinc [extracellular space]
   Genes: ABUW_0269

175. Zinc transport via ABC system, EC 3.6.3.5
   ATP [cytosol] + H2O [cytosol] + Zinc [extracellular space] -> ADP [cytosol] + H+ [cytosol] + Phosphate [cytosol] + Zinc [cytosol]
   Genes: ABUW_3445

176. Potassium transport via uniport (facilitated diffusion)
   Potassium [extracellular space] -> Potassium [cytosol]
   Genes: ABUW_1595

177. Potassium reversible transport  via proton symport
   H+ [extracellular space] + Potassium [extracellular space] -> H+ [cytosol] + Potassium [cytosol]
   Genes: ABUW_3673 or ABUW_1805 or (ABUW_1804 and ABUW_1805)

178. Conyferyl alcohol transport via diffusion  extracellular to periplasm
   Coniferol [extracellular space] <-> Coniferol [periplasm]

179. Conyferyl alcohol transport via diffusion   periplasm
   Coniferol [periplasm] <-> Coniferol [cytosol]

180. P-cresol transport out via proton antiport (periplasm)
   P-Cresol [cytosol] + H+ [periplasm] -> H+ [cytosol] + P-Cresol [periplasm]

181. P-cresol transport vis diffusion (extra-organism to periplasm)
   P-Cresol [periplasm] <-> P-Cresol [extracellular space]
   Genes: ABUW_2085

182. L-carnitine outward transport (H+ antiport)
   L-Carnitine [periplasm] + H+ [periplasm] <-> L-Carnitine [cytosol] + H+ [cytosol]
   Genes: ABUW_1496 or ABUW_2939

183. Cytosine transport in via proton symport
   Cytosine [extracellular space] + H+ [extracellular space] -> Cytosine [cytosol] + H+ [cytosol]
   Genes: ABUW_2318 or ABUW_2428

184. Crotonobetaine transport via ABC system (periplasm)
   ATP [cytosol] + H2O [cytosol] + Crotonobetaine [periplasm] -> ADP [cytosol] + Crotonobetaine [cytosol] + H+ [cytosol] + Phosphate [cytosol]

185. Cronobetaine outward transport (H+ antiport)
   Crotonobetaine [periplasm] + H+ [periplasm] <-> Crotonobetaine [cytosol] + H+ [cytosol]
   Genes: ABUW_1496 or ABUW_2939

186. Copper (Cu+1) transport via diffusion (extracellular to periplasm)
   Cu+ [extracellular space] <-> Cu+ [periplasm]
   Genes: ABUW_0992 or ABUW_3045

187. Cyanate transport via proton symport
   Cyanate [extracellular space] + H+ [extracellular space] -> Cyanate [cytosol] + H+ [cytosol]
   Genes: ABUW_2560

188. Cyanate transport via diffusion (extracellular to periplasm)
   Cyanate [extracellular space] <-> Cyanate [periplasm]

189. Cyanate transport via proton symport (periplasm)
   Cyanate [periplasm] + H+ [periplasm] -> Cyanate [cytosol] + H+ [cytosol]
   Genes: ABUW_2560

190. L-cysteine export via ABC system (cytoplasm to periplasm), EC 3.6.3.21
   ATP [cytosol] + L-Cysteine [cytosol] + H2O [cytosol] -> ADP [cytosol] + H+ [cytosol] + Phosphate [cytosol] + L-Cysteine [periplasm]
   Genes: ABUW_2643

191. L-cysteine transport via diffusion (extracellular to periplasm)
   L-Cysteine [extracellular space] <-> L-Cysteine [periplasm]

192. L-cysteine export via facilitated transport
   L-Cysteine [cytosol] -> L-Cysteine [periplasm]
   Genes: ABUW_0973 or ABUW_0455 or ABUW_1474

193. Cytochrome oxidase bd (ubiquinol-8: 2 protons)
   2 H+ [cytosol] + 0.5 O2 [cytosol] + Ubiquinol-8 [cytosol] -> H2O [cytosol] + Ubiquinone-8 [cytosol] + 2 H+ [extracellular space]
   Genes: ABUW_1794 and ABUW_1795

194. Cytochrome oxidase bd (ubiquinol-8: 2 protons) (periplasm)
   2 H+ [cytosol] + 0.5 O2 [cytosol] + Ubiquinol-8 [cytosol] -> H2O [cytosol] + Ubiquinone-8 [cytosol] + 2 H+ [periplasm]
   Genes: (ABUW_1794 and ABUW_1795) or ABUW_1794 or (ABUW_2389 and ABUW_2390)

195. Cytochrome oxidase bo3 (ubiquinol-8: 2.5 protons)
   2.5 H+ [cytosol] + 0.5 O2 [cytosol] + Ubiquinol-8 [cytosol] -> H2O [cytosol] + Ubiquinone-8 [cytosol] + 2.5 H+ [extracellular space]
   Genes: ABUW_1552 and ABUW_1550 and ABUW_1551 and ABUW_1553

196. Cytochrome oxidase bo3 (ubiquinol-8: 4 protons) (periplasm)
   4 H+ [cytosol] + 0.5 O2 [cytosol] + Ubiquinol-8 [cytosol] -> H2O [cytosol] + Ubiquinone-8 [cytosol] + 4 H+ [periplasm]
   Genes: (ABUW_1552 and ABUW_1551 and ABUW_1553) or ABUW_1550 or (ABUW_1552 and ABUW_1550 and ABUW_1551 and ABUW_1553)

197. Cytidine transport via diffusion (extracellular to periplasm)
   Cytidine [extracellular space] <-> Cytidine [periplasm]

198. Diacetyl transport out via proton antiport
   H+ [extracellular space] + Diacetyl [cytosol] -> H+ [cytosol] + Diacetyl [extracellular space]

199. Deoxyadenosine transport in via proton symport
   Deoxyadenosine [extracellular space] + H+ [extracellular space] -> Deoxyadenosine [cytosol] + H+ [cytosol]
   Genes: ABUW_2318

200. Deoxyadenosine transport via diffusion (extracellular to periplasm)
   Deoxyadenosine [extracellular space] <-> Deoxyadenosine [periplasm]

201. D-alanine transport in via proton symport (periplasm)
   D-Alanine [periplasm] + H+ [periplasm] -> D-Alanine [cytosol] + H+ [cytosol]
   Genes: ABUW_3786

202. D-alanine transport via proton symport
   D-Alanine [extracellular space] + H+ [extracellular space] <-> D-Alanine [cytosol] + H+ [cytosol]
   Genes: ABUW_0704 or ABUW_3786

203. DAMP transport via diffusion (extracellular to periplasm)
   DAMP [extracellular space] <-> DAMP [periplasm]

204. Decanoate transport via diffusion (extracellular to periplasm)
   Decanoate (n-C10:0) [extracellular space] <-> Decanoate (n-C10:0) [periplasm]

205. Fatty-acid-CoA ligase (decanoate transport via vectoral Co-A coupling)
   ATP [cytosol] + Coenzyme A [cytosol] + Decanoate (n-C10:0) [periplasm] + H+ [periplasm] -> AMP [cytosol] + Decanoyl-CoA (n-C10:0CoA) [cytosol] + H+ [cytosol] + Diphosphate [cytosol]
   Genes: ABUW_3689 or ABUW_2450 or ABUW_3291 or ABUW_3781

206. DCMP transport via diffusion (extracellular to periplasm)
   DCMP [extracellular space] <-> DCMP [periplasm]

207. Deoxycytidine transport via diffusion (extracellular to periplasm)
   Deoxycytidine [extracellular space] <-> Deoxycytidine [periplasm]

208. Dodecanoate transport via proton symport
   Dodecanoate (n-C12:0) [periplasm] + H+ [periplasm] -> Dodecanoate (n-C12:0) [cytosol] + H+ [cytosol]
   Genes: ABUW_0057

209. DGMP transport via diffusion (extracellular to periplasm)
   DGMP [extracellular space] <-> DGMP [periplasm]

210. Deoxyguanosine transport via diffusion (extracellular to periplasm)
   Deoxyguanosine [extracellular space] <-> Deoxyguanosine [periplasm]

211. Dipeptide transport via ABC system  cgly
   ATP [cytosol] + H2O [cytosol] + Cys-Gly [extracellular space] -> ADP [cytosol] + Cys-Gly [cytosol] + H+ [cytosol] + Phosphate [cytosol]
   Genes: ABUW_2837

212. D lactate transport via proton symport
   H+ [extracellular space] + D-Lactate [extracellular space] <-> H+ [cytosol] + D-Lactate [cytosol]
   Genes: ABUW_3814

213. D-lactate transport via proton symport (periplasm)
   H+ [periplasm] + D-Lactate [periplasm] <-> H+ [cytosol] + D-Lactate [cytosol]
   Genes: ABUW_3814

214. Dopamine transport via diffusion (extracellular to periplasm)
   Dopamine [extracellular space] <-> Dopamine [periplasm]

215. D-serine transport via proton symport
   H+ [extracellular space] + D-Serine [extracellular space] <-> H+ [cytosol] + D-Serine [cytosol]
   Genes: ABUW_3786

216. D-serine transport via diffusion (extracellular to periplasm)
   D-Serine [extracellular space] <-> D-Serine [periplasm]

217. D-serine transport in via proton symport (periplasm)
   H+ [periplasm] + D-Serine [periplasm] -> H+ [cytosol] + D-Serine [cytosol]
   Genes: ABUW_3786

218. DTMP transport via diffusion (extracellular to periplasm)
   DTMP [extracellular space] <-> DTMP [periplasm]

219. Phosphoethanolamine lipid A transport via ABC system (periplasm to extracellular)
   ATP [cytosol] + H2O [cytosol] + Phosphoethanolamine KDO(2)-lipid (A) [periplasm] -> ADP [cytosol] + H+ [cytosol] + Phosphate [cytosol] + Phosphoethanolamine KDO(2)-lipid (A) [extracellular space]
   Genes: (ABUW_2646 and ABUW_2645 and ABUW_3644) or (ABUW_3644 and ABUW_2645 and ABUW_2646 and ABUW_3645)

220. Ethanolamine transport inout via proton symport
   Ethanolamine [extracellular space] + H+ [extracellular space] -> Ethanolamine [cytosol] + H+ [cytosol]
   Genes: ABUW_1620

221. Ethanesulfonate transport via ABC system
   ATP [cytosol] + H2O [cytosol] + Ethanesulfonate [extracellular space] -> ADP [cytosol] + H+ [cytosol] + Phosphate [cytosol] + Ethanesulfonate [cytosol]
   Genes: ABUW_1569

222. Ethanesulfonate transport via diffusion (extracellular to periplasm)
   Ethanesulfonate [extracellular space] <-> Ethanesulfonate [periplasm]
   Genes: ABUW_0992 or ABUW_3045

223. Ethanesulfonate transport via ABC system (periplasm)
   ATP [cytosol] + H2O [cytosol] + Ethanesulfonate [periplasm] -> ADP [cytosol] + Ethanesulfonate [cytosol] + H+ [cytosol] + Phosphate [cytosol]
   Genes: (ABUW_3856 and ABUW_3853 and ABUW_3857) or (ABUW_3856 and ABUW_1570 and ABUW_3857) or (ABUW_3854 and ABUW_3857) or ABUW_3854 or ABUW_2584 or (ABUW_3854 and ABUW_3856) or (ABUW_3856 and ABUW_3857) or (ABUW_2381 and ABUW_2380 and ABUW_2382) or (ABUW_3856 and ABUW_3854 and ABUW_3857)

224. Ethanol transport via diffusion (extracellular to periplasm)
   Ethanol [extracellular space] <-> Ethanol [periplasm]
   Genes: ABUW_0992 or ABUW_3045

225. Ethanol reversible transport via diffusion (periplasm)
   Ethanol [periplasm] <-> Ethanol [cytosol]
   Genes: none (spontaneous)

226. Fatty-acid-CoA ligase (dodecanoate transport via vectoral Co-A coupling)
   ATP [cytosol] + Coenzyme A [cytosol] + Dodecanoate (n-C12:0) [periplasm] + H+ [periplasm] -> AMP [cytosol] + Dodecanoyl-CoA (n-C12:0CoA) [cytosol] + H+ [cytosol] + Diphosphate [cytosol]
   Genes: ABUW_3689 or ABUW_2450 or ABUW_3291 or ABUW_3781

227. Fatty-acid-CoA ligase (tetradecanoate transport via vectoral Co-A coupling)
   ATP [cytosol] + Coenzyme A [cytosol] + H+ [periplasm] + Tetradecanoate (n-C14:0) [periplasm] -> AMP [cytosol] + H+ [cytosol] + Diphosphate [cytosol] + Tetradecanoyl-CoA (n-C14:0CoA) [cytosol]
   Genes: ABUW_3689 or ABUW_2450 or ABUW_3291 or ABUW_3781

228. Fatty-acid-CoA ligase (tetradecenoate transport via vectoral Co-A coupling)
   ATP [cytosol] + Coenzyme A [cytosol] + H+ [periplasm] + Tetradecenoate (n-C14:1) [periplasm] -> AMP [cytosol] + H+ [cytosol] + Diphosphate [cytosol] + Tetradecenoyl-CoA (n-C14:1CoA) [cytosol]
   Genes: ABUW_3291 or ABUW_2450 or ABUW_3689

229. Fatty-acid-CoA ligase (hexadecanoate transport via vectoral Co-A coupling)
   ATP [cytosol] + Coenzyme A [cytosol] + H+ [periplasm] + Hexadecanoate (n-C16:0) [periplasm] -> AMP [cytosol] + H+ [cytosol] + Palmitoyl-CoA (n-C16:0CoA) [cytosol] + Diphosphate [cytosol]
   Genes: ABUW_3689 or ABUW_2450 or ABUW_3291 or ABUW_3781

230. Fatty-acid-CoA ligase (hexadecenoate transport via vectoral Co-A coupling)
   ATP [cytosol] + Coenzyme A [cytosol] + H+ [periplasm] + Hexadecenoate (n-C16:1) [periplasm] -> AMP [cytosol] + H+ [cytosol] + Hexadecenoyl-CoA (n-C16:1CoA) [cytosol] + Diphosphate [cytosol]
   Genes: ABUW_3291 or ABUW_2450 or ABUW_3689

231. Fatty-acid-CoA ligase (octadecanoate transport via vectoral Co-A coupling)
   ATP [cytosol] + Coenzyme A [cytosol] + H+ [periplasm] + Octadecanoate (n-C18:0) [periplasm] -> AMP [cytosol] + H+ [cytosol] + Diphosphate [cytosol] + Stearoyl-CoA (n-C18:0CoA) [cytosol]
   Genes: ABUW_3291 or ABUW_2450 or ABUW_3689

232. Fatty-acid-CoA ligase (octadecenoate transport via vectoral Co-A coupling)
   ATP [cytosol] + Coenzyme A [cytosol] + H+ [periplasm] + Octadecenoate (n-C18:1) [periplasm] -> AMP [cytosol] + H+ [cytosol] + Octadecenoyl-CoA (n-C18:1CoA) [cytosol] + Diphosphate [cytosol]
   Genes: ABUW_3291 or ABUW_2450 or ABUW_3689

233. Formate dehydrogenase (quinone-8: 2 protons), EC 1.2.2.1
   Formate [cytosol] + 3 H+ [cytosol] + Ubiquinone-8 [cytosol] -> CO2 [cytosol] + Ubiquinol-8 [cytosol] + 2 H+ [extracellular space]
   Genes: ABUW_1708

234. Iron (III) transport via ABC system, EC 3.6.3.30
   ATP [cytosol] + H2O [cytosol] + Fe3+ [extracellular space] -> ADP [cytosol] + Fe3+ [cytosol] + H+ [cytosol] + Phosphate [cytosol]
   Genes: ABUW_1184

235. Ferric-dicitrate transport via ton system (extracellular)
   Fe(III)dicitrate [extracellular space] + H+ [periplasm] -> H+ [cytosol] + Fe(III)dicitrate [periplasm]
   Genes: (ABUW_1202 and ABUW_0995 and ABUW_2230) or (ABUW_2230 and ABUW_2985) or (ABUW_2230 and ABUW_0995 and ABUW_2985)

236. Iron transport from ferric-dicitrate via ABC system (periplasm)
   ATP [cytosol] + H2O [cytosol] + Fe(III)dicitrate [periplasm] -> ADP [cytosol] + 2 Citrate [cytosol] + Fe3+ [cytosol] + H+ [cytosol] + Phosphate [cytosol]
   Genes: ABUW_0189

237. Ferric iron uptake, plasma membrane
   Fe3+ [extracellular space] -> Fe3+ [cytosol]
   Genes: ABUW_3321

238. Iron (III) transport via diffusion (extracellular to periplasm)
   Fe3+ [extracellular space] <-> Fe3+ [periplasm]
   Genes: ABUW_0992 or ABUW_3045

239. Iron (III) transport via ABC system (periplasm to cytoplasm), EC 3.6.3.30
   ATP [cytosol] + H2O [cytosol] + Fe3+ [periplasm] -> ADP [cytosol] + Fe3+ [cytosol] + H+ [cytosol] + Phosphate [cytosol]
   Genes: ABUW_2484

240. Iron (III) transport via ABC system (GTP) (periplasm)
   GTP [cytosol] + H2O [cytosol] + Fe3+ [periplasm] -> Fe3+ [cytosol] + GDP [cytosol] + H+ [cytosol] + Phosphate [cytosol]
   Genes: ABUW_1033

241. Iron  III  dicitrate transport via ABC system
   ATP [cytosol] + H2O [cytosol] + 2 Citrate [extracellular space] + Fe3+ [extracellular space] -> ADP [cytosol] + 2 Citrate [cytosol] + Fe3+ [cytosol] + H+ [cytosol] + Phosphate [cytosol]
   Genes: ABUW_1660

242. Enterochelin transport2 via ABC system periplasm
   ATP [cytosol] + Enterochelin [cytosol] + H2O [cytosol] -> ADP [cytosol] + H+ [cytosol] + Phosphate [cytosol] + Enterochelin [periplasm]
   Genes: ABUW_2643

243. Enterochelin transport (secretion periplasm)
   Enterochelin [periplasm] + H+ [periplasm] -> H+ [cytosol] + Enterochelin [extracellular space]
   Genes: ABUW_1953 or ABUW_3620

244. Fe-enterobactin transport via ton system (extracellular)
   Fe-enterobactin [extracellular space] + H+ [periplasm] -> H+ [cytosol] + Fe-enterobactin [periplasm]
   Genes: (ABUW_2230 and ABUW_2916) or ABUW_2230 or (ABUW_0995 and ABUW_2230) or (ABUW_2230 and ABUW_0995 and ABUW_2916)

245. Fe-enterobactin transport via ABC system (periplasm), EC 3.6.3.34
   ATP [cytosol] + H2O [cytosol] + Fe-enterobactin [periplasm] -> ADP [cytosol] + Fe-enterobactin [cytosol] + H+ [cytosol] + Phosphate [cytosol]

246. Quinon:iron(III) oxidoreductase
   2 Fe3+ [extracellular space] + Ubiquinol [cytosol] -> 2 Fe2+ [extracellular space] + 2 H+ [extracellular space] + Ubiquinone [cytosol]

247. Iron (II) transport via ABC system
   ATP [cytosol] + H2O [cytosol] + Fe2+ [extracellular space] -> ADP [cytosol] + Fe2+ [cytosol] + H+ [cytosol] + Phosphate [cytosol]
   Genes: ABUW_2483 or ABUW_1184 or ABUW_3632

248. Formate transport via diffusion (extracellular to periplasm)
   Formate [extracellular space] <-> Formate [periplasm]
   Genes: ABUW_0992 or ABUW_3045

249. Oxalate:Formate antiporter (periplasm)
   Formate [cytosol] + Oxalate [periplasm] <-> Oxalate [cytosol] + Formate [periplasm]

250. D-fructose transport via PEP:Pyr PTS
   Phosphoenolpyruvate [cytosol] + D-Fructose [extracellular space] -> D-Fructose 1-phosphate [cytosol] + Pyruvate [cytosol]
   Genes: (ABUW_1770 and ABUW_1772) or (ABUW_3293 and ABUW_3468)

251. Fructose transport via PEP:Pyr PTS (f6p generating)
   Phosphoenolpyruvate [cytosol] + D-Fructose [extracellular space] -> D-Fructose 6-phosphate [cytosol] + Pyruvate [cytosol]
   Genes: ABUW_3468

252. D-fructose transport via diffusion (extracellular to periplasm)
   D-Fructose [extracellular space] <-> D-Fructose [periplasm]

253. Fructose transport via PEP:Pyr PTS (f6p generating) (periplasm)
   Phosphoenolpyruvate [cytosol] + D-Fructose [periplasm] -> D-Fructose 6-phosphate [cytosol] + Pyruvate [cytosol]
   Genes: ABUW_3468

254. D-fructose transport via PEP:Pyr PTS (periplasm)
   Phosphoenolpyruvate [cytosol] + D-Fructose [periplasm] -> D-Fructose 1-phosphate [cytosol] + Pyruvate [cytosol]
   Genes: ABUW_3468 or (ABUW_3293 and ABUW_3468)

255. Fumarate transport via proton symport (2 H)
   Fumarate [extracellular space] + 2 H+ [extracellular space] -> Fumarate [cytosol] + 2 H+ [cytosol]
   Genes: ABUW_1362

256. Fumarate reversible transport via symport
   Fumarate [extracellular space] + H+ [extracellular space] <-> Fumarate [cytosol] + H+ [cytosol]
   Genes: ABUW_2358

257. Fumarate transport via diffusion (extracellular to periplasm)
   Fumarate [extracellular space] <-> Fumarate [periplasm]

258. Fumarate transport via proton symport (2 H) (periplasm)
   Fumarate [periplasm] + 2 H+ [periplasm] -> Fumarate [cytosol] + 2 H+ [cytosol]
   Genes: ABUW_1362

259. Glycero-3-phosphoethanolamine transport via diffusion (extracellular to periplasm)
   Sn-Glycero-3-phosphoethanolamine [extracellular space] <-> Sn-Glycero-3-phosphoethanolamine [periplasm]

260. D-galactonate transport via proton symport, reversible
   D-Galactonate [extracellular space] + H+ [extracellular space] <-> D-Galactonate [cytosol] + H+ [cytosol]
   Genes: ABUW_2947

261. Galactarate transport in via proton symport
   H+ [extracellular space] + D Galactarate [extracellular space] -> H+ [cytosol] + D Galactarate [cytosol]

262. D-galactarte transport via proton symport, reversible
   D-Galactarate [extracellular space] + H+ [extracellular space] <-> D-Galactarate [cytosol] + H+ [cytosol]
   Genes: ABUW_1926

263. D-galactarte transport via proton symport, reversible (periplasm)
   D-Galactarate [periplasm] + H+ [periplasm] <-> D-Galactarate [cytosol] + H+ [cytosol]
   Genes: ABUW_1926 or ABUW_2790

264. Galactitol transport via PEP:Pyr PTS
   Phosphoenolpyruvate [cytosol] + Galactitol [extracellular space] -> Galactitol 1-phosphate [cytosol] + Pyruvate [cytosol]
   Genes: ABUW_3468

265. D-galacturonate transport via diffusion (extracellular to periplasm)
   D-Galacturonate [extracellular space] <-> D-Galacturonate [periplasm]
   Genes: ABUW_0992 or ABUW_3045

266. D-galacturonate transport via proton symport, reversible (periplasm)
   D-Galacturonate [periplasm] + H+ [periplasm] <-> D-Galacturonate [cytosol] + H+ [cytosol]
   Genes: ABUW_1855

267. D-glucosamine transport via PEP:Pyr PTS
   Phosphoenolpyruvate [cytosol] + D-Glucosamine [extracellular space] -> D-Glucosamine 6-phosphate [cytosol] + Pyruvate [cytosol]
   Genes: ABUW_3468 or (ABUW_3293 and ABUW_3468)

268. Glucose dehydrogenase (ubiquinone-8 as acceptor)
   Ubiquinone-8 [cytosol] + D-Glucose [extracellular space] + H2O [extracellular space] -> Ubiquinol-8 [cytosol] + D-Gluconate [extracellular space] + H+ [extracellular space]
   Genes: ABUW_0642

269. D-glucose transport via PEP:Pyr PTS
   Phosphoenolpyruvate [cytosol] + D-Glucose [extracellular space] -> D-Glucose 6-phosphate [cytosol] + Pyruvate [cytosol]
   Genes: ABUW_3468 or (ABUW_3293 and ABUW_3468)